Organism: Clostridium botulinum (strain Loch Maree / Type A3)

Regulator: Arginine repressor, gene argR (CLK_1268), UniProt B1KT46
  Location: Cytoplasm
  Function: Regulates arginine biosynthesis genes.

Sub-pathway: carbamoyl phosphate from bicarbonate
Step 1 of 1: Carbamoyl phosphate synthase large chain, gene carB (CLK_1227), UniProt B1KT07, EC 6.3.4.16, 6.3.5.5
  hydrogencarbonate + L-glutamine + 2 ATP + H2O = carbamoyl phosphate + L-glutamate + 2 ADP + phosphate + 2 H(+) [RHEA:18633]
  hydrogencarbonate + NH4(+) + 2 ATP = carbamoyl phosphate + 2 ADP + phosphate + 2 H(+) [RHEA:18029]
  Cofactors: Mg(2+), Mn(2+)
  Function: Large subunit of the glutamine-dependent carbamoyl phosphate synthetase (CPSase). CPSase catalyzes the formation of carbamoyl phosphate from the ammonia moiety of glutamine, carbonate, and phosphate donated by ATP, constituting the first step of 2 biosynthetic pathways, one leading to arginine and/or urea and the other to pyrimidine nucleotides. The large subunit (synthetase) binds the substrates ammonia (free or transferred from glutamine from the small subunit), hydrogencarbonate and ATP and carries out an ATP-coupled ligase reaction, activating hydrogencarbonate by forming carboxy phosphate which reacts with ammonia to form carbamoyl phosphate.
  Evidence for the pathway: by sequence model

Sub-pathway: L-arginine from L-ornithine and carbamoyl phosphate
Step 2 of 3: Argininosuccinate synthase, gene argG (CLK_2058), UniProt B1KXY1, EC 6.3.4.5
  L-citrulline + L-aspartate + ATP = 2-(N(omega)-L-arginino)succinate + AMP + diphosphate + H(+) [RHEA:10932]
  Location: Cytoplasm
  Evidence for the pathway: by sequence model
Step 3 of 3: Argininosuccinate lyase, gene argH (CLK_2057), UniProt B1KXY0, EC 4.3.2.1
  2-(N(omega)-L-arginino)succinate = fumarate + L-arginine [RHEA:24020]
  Location: Cytoplasm
  Evidence for the pathway: by sequence model

Pathway: L-arginine biosynthesis (amino-acid biosynthesis) in Clostridium botulinum (strain Loch Maree / Type A3).
